GYPC (Homo sapiens): relations recorded in Comparative Toxicogenomics Database
Pathway Commons computed the links between genes from records about chemicals. Many just mean that two genes share a chemical or a treatment in the cited papers.

GYPC has its expression controlled by NOG [PMID 27188386].
GYPC is affected by 5-aza-2'-deoxycytidine [PMID 19194470]; Rosiglitazone [PMID 25572481]; acrylamide [PMID 28959563, 32763439]; aflatoxin B1 [PMID 30157460]; all-trans-retinoic acid [PMID 21934132]; benzo[a]pyrene [PMID 27901495, 30157460]; beta-naphthoflavone [PMID 32858204]; bisphenol A [PMID 33376534]; bisphenol F [PMID 34186270]; clothianidin [PMID 31626844]; crocidolite asbestos [PMID 29523930]; cyclosporin A [PMID 20106945, 22147139, 27989131]; dorsomorphin [PMID 27188386]; doxorubicin [PMID 29803840]; hexamethylene diisocyanate [PMID 25445006]; isobutanol [PMID 29432896]; methyl methanesulfonate [PMID 23649840, 26011545]; panobinostat [PMID 26272509, 27188386]; paracetamol [PMID 21420995, 29067470, 33387578]; phenylmercury acetate [PMID 26272509, 27188386]; polychlorobiphenyl [PMID 21334430]; potassium chromate [PMID 22714537]; sunitinib [PMID 31533062]; trichostatin A [PMID 24935251, 26272509, 27188386]; valproic acid [PMID 23179753, 24383497, 26272509, 27188386, 29154799, 29427782].
GYPC is affected by vorinostat [PMID 27188386].